Regulator: HMOX2
Type: protein
Organism: Homo sapiens
Identifier: P30519
Protein name: Heme oxygenase 2

Targets:
1. HMOX2 down-regulates the activity of HBA1. PMID 10490932
2. HMOX2 down-regulates the quantity of heme (small molecule) by chemical modification. PMID 10490932